RAB11FIP2
Organism: Homo sapiens

Complexes listed under this subunit:
1. RAB11FIP2 x2 [PDB; PDB:2k6s, PDB:6s8x]
2. RAB25 x2, RAB11FIP2 x2 [PDB; PDB:3tso]